NCB2 (SGD:S000002805)
GO-CAM causal activity model. Organism: Saccharomyces cerevisiae S288C.

Annotated activities:
- NCB2 has chromatin binding [direct assay: PMID 18703679]
- NCB2 has core promoter sequence-specific DNA binding [direct assay: PMID 18703679]
- NCB2 acts in negative regulation of transcription by RNA polymerase III [mutant phenotype: PMID 9023340]
- NCB2 acts in regulation of RNA polymerase II transcription preinitiation complex assembly [mutant phenotype: PMID 21976730]
- NCB2 acts in positive regulation of transcription by RNA polymerase II (input HSP12) [mutant phenotype: PMID 18048413]
- NCB2 acts in negative regulation of transcription by RNA polymerase II [direct assay: PMID 9023340]
- NCB2 acts in positive regulation of transcription by RNA polymerase II [direct assay: PMID 8948634]
- NCB2 acts in RNA polymerase II preinitiation complex assembly [mutant phenotype: PMID 18048413]
- NCB2 acts in positive regulation of transcription by RNA polymerase II (part of cellular response to heat) [mutant phenotype: PMID 18048413]
- NCB2 has transcription corepressor activity [genetic interaction: PMID 10713169]
Other statements:
- NCB2 (contributes to TBP-class protein binding (input SPT15)) [physical interaction: PMID 9096360]
- NCB2 (contributes to transcription coactivator activity) [direct assay: PMID 8948634]
- NCB2 (located in nucleus) [direct assay: PMID 21976730]
- NCB2 (part of negative cofactor 2 complex) [direct assay: PMID 8948634]